Reaction catalysed:
- an N-acetyl-beta-D-glucosaminyl derivative + UDP-alpha-D-galactose = a beta-D-galactosyl-(1->3)-N-acetyl-beta-D-glucosaminyl derivative + UDP + H(+)
Rhea reactions: a beta-D-GlcNAc-(1->3)-beta-D-Gal-(1->4)-beta-D-Glc-(1<->1)-Cer(d18:1(4E)) + UDP-alpha-D-galactose = a beta-D-Gal-(1->3)-beta-D-GlcNAc-(1->3)-beta-D-Gal-(1->4)-beta-D-Glc-(1<->1')-Cer(d18:1(4E)) + UDP + H(+) (RHEA:16045); an N-acetyl-beta-D-glucosaminyl derivative + UDP-alpha-D-galactose = a beta-D-galactosyl-(1->3)-N-acetyl-beta-D-glucosaminyl derivative + UDP + H(+) (RHEA:53432)
Cofactors recorded on its proteins: Mn(2+) (9)
Pathways recorded on its proteins:
- Protein modification; protein glycosylation (9)

Swiss-Prot proteins (9 in 7 organisms):
- Gorilla gorilla gorilla (Western lowland gorilla): B3GALT1 (Q7JK24)
- Homo sapiens (Human): B3GALT1 (Q9Y5Z6), B3GALT2 (O43825)
- Mus musculus (Mouse): B3galt1 (O54904), B3galt2 (O54905)
- Pan paniscus (Pygmy chimpanzee) (Bonobo): B3GALT1 (Q7JK25)
- Pan troglodytes (Chimpanzee): B3GALT1 (Q7JK26)
- Pongo abelii (Sumatran orangutan) (Pongo pygmaeus abelii): B3GALT2 (Q5R5Y3)
- Pongo pygmaeus (Bornean orangutan): B3GALT1 (Q9MYM7)

This is EC 2.4.1.86, N-acetyl-beta-D-glucosaminide beta-(1,3)-galactosyltransferase.
Other names: glucosaminylgalactosylglucosylceramide 4-beta-galactosyltransferase; glucosaminylgalactosylglucosylceramide beta-galactosyltransferase; lactotriaosylceramide 4-beta-galactosyltransferase; paragloboside synthase
Class: Transferases (EC 2.-.-.-) > Glycosyltransferases (EC 2.4.-.-) > Hexosyltransferases (EC 2.4.1.-)
Comments:
- The enzyme transfers galactose from UDP-alpha-D-galactose to the 3-position of substrates with a non-reducing terminal N-acetyl-beta-D-glucosamine (beta-GlcNAc) residue.
- It can act on both glycolipids and glycoproteins, generating a structure known as the type 1 histo-blood group antigen precursor.
